Reaction: UDP (MNXM1102128) + 5beta-Tetrahydrocortisone beta-D-glucuronide (MNXM166596) = UDP-alpha-D-glucuronate (MNXM1104890) + 5beta-Tetrahydrocortisone (MNXM166595)
Not balanced or not checked.

The same reaction in each source database:
- SABIO-RK: UDPglucuronate + 5beta-Tetrahydrocortisone = UDP + 5beta-Tetrahydrocortisone beta-D-glucuronide

Names: glucuronosyltransferase
EC numbers: 2.4.1.17 (glucuronosyltransferase)
Source identifiers: SABIO-RK 11577
MetaNetX MNXR130611
